Curated chemical-gene interactions, Comparative Toxicogenomics Database
Organism: organism not stated

The compound results in decreased activity of protein:
- HPD (PMID 11488774)

Compound: nitisinone (MeSH C077073)
